Six5 (MGI:MGI:106220)
GO-CAM causal activity model. Organism: Mus musculus.

Annotated activities:
- Six5 has DNA binding [direct assay: PMID 14966291]
- Six5 acts causally upstream of or within spermatid development (occurs in testis; occurs in spermatid) [mutant phenotype: PMID 15163633]
- Six5 acts causally upstream of or within lens development in camera-type eye (results in development of lens) [mutant phenotype: PMID 10802667]
- Six5 acts causally upstream of or within negative regulation of cell population proliferation [mutant phenotype: PMID 15163633]
- Six5 has sequence-specific DNA binding; input Atp1a1 [direct assay: PMID 8814301]
Other statements:
- Six5 (located in nucleus) [direct assay: PMID 8814301]